indole carboxyl tetrahydro-thiazole (cpd27290) in ModelSEED biochemistry

formula C12H11N2O2S, charge -1, mass 248.0; SMILES O=C([O-])C1CSC(c2c[nH]c3ccccc23)N1; InChIKey WUEBKLMRCKZPFG-UHFFFAOYSA-M

MetaCyc INDOLE-TETRAHYDRO-THIAZOLE

Formed in:
- indole-S-cysteine-adduct => H2O + H+ + indole carboxyl tetrahydro-thiazole (rxn26501)
Consumed in:
- indole carboxyl tetrahydro-thiazole <=> 2 H+ + 2-(indole-3-yl)-4,5-dihydro-1,3-thiazole-4-carboxylic acid (rxn26504)
- Acceptor + indole carboxyl tetrahydro-thiazole <=> Donor-H2 + 2-(indole-3-yl)-4,5-dihydro-1,3-thiazole-4-carboxylic acid (rxn44704, EC 1.5.-.-)